EYS
Organism: Homo sapiens
Identifier: Q5T1H1
Protein name: Protein eyes shut homolog

Regulation collected from pathway and interaction resources:
- E2F4 (Transcription factor E2F4) regulates transcription of EYS [HTRIdb; PMID 17531812]
- FOXP3 (Forkhead box protein P3) regulates transcription of EYS [HTRIdb; PMID 20554955]

Intercellular roles and location: ecm, intracellular, secreted